Galactitol permease IIC component (gatC, b2092, UniProt P69831); also called EIIC-Gat, PTS system galactitol-specific EIIC component

Organism: Escherichia coli K-12 MG1655
Location: Cell inner membrane; Multi-pass membrane protein
General function: Involved in phosphoenolpyruvate-dependent sugar phosphotransferase system
Specific function: The phosphoenolpyruvate-dependent sugar phosphotransferase system (PTS), a major carbohydrate active -transport system, catalyzes the phosphorylation of incoming sugar substrates concomitant with their translocation across the cell membrane. This system is involved in galactitol transport

Reactions:
Galactitol + Protein N(pi)-phospho-L-histidine <=> Galactitol 1-phosphate + Protein histidine
Galactitol + HPr - phosphorylated => Galactose 1-phosphate + HPr

Pathways:
Galactitol and galactonate degradation (PW000820)

Metabolites:
Galactitol; Galactitol 1-phosphate; Galactose 1-phosphate; Phosphoenolpyruvic acid; Pyruvic acid

Gene Ontology:
Component: cell part; integral to membrane; intrinsic to membrane; membrane part
Process: carbohydrate transport; establishment of localization; phosphoenolpyruvate-dependent sugar phosphotransferase system; transport

References:
PMID 9278503, PMID 15919996, PMID 16738553, PMID 9097040, PMID 7772602, PMID 16079137